Organism: Homo sapiens

Regulation collected from pathway and interaction resources:
1. NRDC (Nardilysin) activates [this gene product] [HPRD, Wang; PMID 12590613]
2. Signalling regulators without a cited paper, each inhibits [this gene product]: ADM [Wang]
3. Signalling regulators without a cited paper, each activates [this gene product]: CNTF, FGF2, GAST, JUN, LBP, MMP2, NKX2-1, PTH, PTRH1, SLC52A1 [Wang]
4. Signalling regulators without a cited paper, each acts on [this gene product]: PTK2B [PhosphoPoint]
5. CREB1 (Cyclic AMP-responsive element-binding protein 1) induces transcription of [this gene product] [ExTRI, GEREDB, NTNU.Curated, RegNetwork, TRED, DoRothEA confidence D; PMID 20534813]
6. GATA4 (Transcription factor GATA-4) induces transcription of [this gene product] [NTNU.Curated; PMID 11983708]
7. NKX2-5 (Homeobox protein Nkx-2.5) induces transcription of [this gene product] [NTNU.Curated; PMID 11983708]
8. PAX9 (Paired box protein Pax-9) induces transcription of [this gene product] [ExTRI, NTNU.Curated; PMID 17412341]
9. PGR (Progesterone receptor) induces transcription of [this gene product] [ExTRI, NTNU.Curated; PMID 9724048]
10. RREB1 (Ras-responsive element-binding protein 1) induces transcription of [this gene product] [ExTRI, NTNU.Curated; PMID 9427563]
11. SRF (Serum response factor) induces transcription of [this gene product] [ExTRI, NTNU.Curated; PMID 11983708]
12. Small molecules without a cited paper, each acts on [this gene product]: 5865 [CancerDrugsDB]
13. Binding partners, no direction known: [this gene product] [HPRD, IntAct; PMID 10754330, 11389975, 23395606]; [this gene product] [HPRD, IntAct; PMID 10754330, 11389975, 23395606]

Intercellular roles and location: ecm, extracellular, ligand, secreted

Target: CALCA
Identifier: P06881
Protein name: Calcitonin gene-related peptide 1